1-deoxy-D-xylulose 5-phosphate biosynthesis in Escherichia coli O8 (strain IAI1)

Class: Metabolic intermediate biosynthesis

Sub-pathway: 1-deoxy-D-xylulose 5-phosphate from D-glyceraldehyde 3-phosphate and pyruvate
Step 1 of 1: 1-deoxy-D-xylulose-5-phosphate synthase, gene dxs (ECIAI1_0420), UniProt B7M3Q9, EC 2.2.1.7
  D-glyceraldehyde 3-phosphate + pyruvate + H(+) = 1-deoxy-D-xylulose 5-phosphate + CO2 [RHEA:12605]
  Cofactors: Mg(2+), thiamine diphosphate
  Evidence for the pathway: by sequence model
